chlorflavonin biosynthetic gene cluster (FunBGCs FBGC00534)

Organism: Aspergillus candidus CBS 102.13
Core enzymes: NRPS-PKS

Genes, in cluster order
- cfoL (BDW47DRAFT_70763; XP_024668867.1): acetolactate synthase CfoL
- cfoA (BDW47DRAFT_128661; XP_024668868.1): nonribosomal peptide synthetase-polyketide synthase CfoA
- cfoE (BDW47DRAFT_111384; XP_024668869.1): FAD-dependent halogenase CfoE
- cfoB (BDW47DRAFT_111385; XP_024668870.1): methyltransferase CfoB
- cfoJ (BDW47DRAFT_111386; XP_024668871.1): NADPH-dependent FMN reductase CfoJ
- cfoC (BDW47DRAFT_111387; XP_024668872.1): methyltransferase CfoC
- cfoI (BDW47DRAFT_70811; XP_024668873.1): dehydratase CfoI
- cfoK (BDW47DRAFT_111389; XP_024668874.1): chalcone isomerase CfoK
- cfoH (BDW47DRAFT_111391; XP_024668875.1): cytochrome P450 monooxygenase CfoH
- cfoD (BDW47DRAFT_70822; XP_024668876.1): methyltransferase CfoD
- cfoF (BDW47DRAFT_111395; XP_024668877.1): FAD-dependent monooxygenase CfoF
- cfoG (BDW47DRAFT_133985; XP_024668878.1): FAD-dependent monooxygenase CfoG

References: PMID 36704842, doi:10.1002/anie.202215529